SynGO synapse annotation of Cttn
Organism: Rattus norvegicus
Type: Gene Ontology causal activity model
Rationale: This paper describes how "knockdown of cortactin by short-interfering RNA (siRNA) results in a decrease of dendritic spines in hippocampal neurons, whereas overexpression of cortactin causes elongation of spines. In response to synaptic stimulation and NMDA receptor activation, cortactin redistributes rapidly from spines to dendritic shaft, correlating with remodeling of the actin cytoskeleton, implicating cortactin in the activity-dependent regulation of spine morphogenesis." Thus, cortactin seems implicated in spine morphology maintenance and activity-induced reorganization. Therefore, I chose the GO term "regulation of synapse organization" to combine these two functions.. Experimental description: from M&M: "Hippocampal neuron cultures were prepared from embryonic day 18-19 rat embryos as described previously (Brewer et al., 1993)." And, "For all constructs except W22A and W22A tandem, murine wild-type cortactin was used as template (gift of J. Thomas Parson, University of Virginia, Charlottesville, VA)." 12/6/2017 Although species of overexpressed protein is not stated ('murine') I allow annotation to rat based on the RNAi experiments in rat neurons.

Annotated activities:
1. activity of Cttn [PMID 14684878]
   part of: modification of postsynaptic structure (occurs in glutamatergic synapse (part of hippocampal formation)) [PMID 14684878]

Gene products: Cttn